SynGO synapse annotation of Psen2
Organism: Mus musculus
Type: Gene Ontology causal activity model
Rationale: 20/3/2018 Pim Note: the annotation for Presenilin-1 and Presenilin-2 is correlational. 1] Presenilin-1/2 are shown to cleave NGL1 in non-neuronal cells, and 2] the truncated NGL1 version is shown to lack synaptogenic activity. I decided that this information together with the data on ADAM10, which is a known 'shedase' for gamma-secretase, is still convincing enough to ward an annotation. Background: This paper shows that NLG1 is proteolytically cleaved in a two step process by the ADAM10 and gamma-secretase protease in sequence. Cleavage by ADAM10 ratains the synaptogenic activity of NLG1, but is needed for gamma-sectretase to complete the job and remove NLG1 activity. Fig.2: "Proteolytic Processing of NLG1 in Presenilin or ADAM Knockout Cells" - "Next we analyzed the metabolism of NLGs in mouse embryonic fibroblasts from Psen1-/-/Psen2-/- double knockout mice (DKO cells), which completely lacks the γ-secretase activity (Herreman et al., 2000). Accumulation of NLG-CTFs was observed upon the overexpression of hemagglutinin (HA)-tagged NLGs in DKO cells (Figure 2A). However, the levels of the accumulated NLG-CTFs were significantly reduced by the coexpression of human PS1, indicating that γ-secretase activity is responsible for the processing of NLG-CTFs" - "To test whether ADAM10 is involved in the processing of NLGs, we overexpressed HA-tagged NLG1 or NLG2 in murine embryonic fibroblasts (MEFs) obtained from ADAM10 knockout (Adam10-/-) or heterozygous (Adam10+/-) mice (Figure 2B) (Hartmann et al., 2002). In Adam10-/- MEF, the generation of sNLG1 was significantly reduced. In contrast, no change in NLG1 processing was observed in MEFs obtained from knockout mice of other ADAMs (i.e., Adam8-/-, Adam17-/-, Adam19-/-, Adam9-/-;Adam12-/-;Adam15-/- [TKO]) " Fig.3: "Pharmacological and Genetic Analyses of NLG1 Shedding in Neurons - "To further examine the role of ADAM10 in the processing of endogenous NLG1, we treated rat primary neurons obtained from E18 pups with INCB3619, a known ADAM10/17 inhibitor (Witters et al., 2008). INCB3619 abolished the secretion of sNLG1 in a similar manner to that of sAPPα, the latter being generated by ADAM10 (IC50: 1.6 μM) " - "Moreover, overexpression of ADAM10 in mouse primary neurons increased the production of sNLG1 (Figure S2B). Lastly, to demonstrate the physiological significance of ADAM10 in NLG1 processing in vivo, we incubated the brain microsome from postnatal day (P) 18 neuron-specific conditional ADAM10 knockout mice (Adam10flox/flox; CamKII-Cre) (Figure 3I). Notably, the levels of NLG1-FL were increased in the microsome fractions from brains of Adam10 conditional knockout mice, whereas sNLG1 production was significantly decreased (Figures 3J and 3K). Taken together, we concluded that the major physiological sheddase of NLG1 in brain is ADAM10." Fig.5: "Activity-Dependent Shedding of NLG1 in Primary Neurons" - "To investigate the effect of synaptic activity on NLG1 processing, we treated rat primary neuronal culture at day in vitro (DIV) 11 with a set of compounds. Fifteen minute treatments with glutamate or NMDA significantly increased the sNLG1 level in the conditioned media, which was abolished by addition of NMDA receptor antagonists (i.e., D-AP5 and MK-801)" Fig.8: "Effect of Truncated NLG1 on Spine Formation" - "To analyze the functional impact of NLG1 processing on its spinogenic activity, we overexpressed NLG1 and its derivatives in dentate granule cells of the organotypic hippocampal slice culture obtained from P6 rat, in which local-circuit synaptic interactions are preserved. Overexpression of NLG1-FL significantly increased the spine density at the apical dendrites of granule cells. " - "Unexpectedly, NLG1-ΔE increased the spine density at a similar level to NLG1-FL, suggesting that the NLG1-CTF lacking the ectodomain retains the spinogenic effect. However, NLG1-ICD failed to increase the spine density. Thus, the function of membrane-tethered form of NLG1-ICD (aka, NLG1-ΔE or NLG1-CTF) was abolished by liberation from the membrane by the γ-secretase cleavage and subsequent degradation. Finally, to directly test whether NLG1 shedding modulates the spinogenic function, we analyzed the dendritic spines of transfected rat hippocampal primary neurons obtained from E18 pups (Figure 8C). We transfected wild-type or PKQQ/AAAA mutant NLG1 together with green fluorescent protein (GFP) into primary neurons at DIV6 and fixed them at DIV20. The numbers of spines in neurons expressing wild-type NLG1 showed an increased trend compared to those in mock-transfected neurons, but not with a statistical significance. However, the spine density was significantly increased in neurons transfected with the mutant NLG1 (Figure 8D), suggesting that cleavage-deficient mutation enhanced the NLG1 function in primary neurons.". Experimental description: - "Hippocampal slice cultures were prepared from P6 rats as previously described..." - "Transfection of mutant NLG1 in rat hippocampal primary neurons were performed ..." - "SV40-transformed mouse embryonic fibroblast (MEF) derived from wild-type (wt) or PSen1-/- PSen2-/- (DKO) littermates..." - Species of over-expressed ADAM10 is not stated in the publication.
Gene products: Psen2

Annotated activities:
1. activity of Psen2 [cell fractionation, cell-based assay, confocal microscopy, knockout, qualitative western immunoblotting: PMID 23083742]
   part of: protein catabolic process at postsynapse (occurs in glutamatergic synapse (part of hippocampal formation)) [PMID 23083742]